Enzyme: PRKG1
Species: Bos taurus
Database: iPTMnet
Note: the organism is that of the substrates

Substrates (phosphorylation sites) (2):
- TNNI3 (troponin I3, cardiac type): S24 (RLIMS-P); S25  (RLIMS-P); PMID 2373082
- PRKG1 (protein kinase cGMP-dependent 1): T59 (UniProt); PMID 6304091
